Sulfate assimilation in Caenorhabditis elegans

Class: Sulfur metabolism

Member: Bifunctional 3'-phosphoadenosine 5'-phosphosulfate synthase pps-1, gene pps-1, UniProt A0A061AE05, EC 2.7.7.4, 2.7.1.25
  sulfate + ATP + H(+) = adenosine 5'-phosphosulfate + diphosphate [RHEA:18133] PMID:16497669
  adenosine 5'-phosphosulfate + ATP = 3'-phosphoadenylyl sulfate + ADP + H(+) [RHEA:24152] PMID:16497669
  Location: Nucleus
  Evidence for the pathway: curator inference (PMID:16497669)
